EIPR1 (tumor suppressing subtransferable candidate 1)
Signalling relations curated in SPIKE. Organism: Homo sapiens.

Interacts with: MOB1A (Y2H) [PMID 17145710, 17353931]; MAGEA6 (Y2H) [PMID 17145710]; TXN (Y2H) [PMID 17145710]; DEGS1 (Y2H) [PMID 17145710, 17353931]; CDK2 (Y2H) [PMID 17145710]; CCAR2 (Y2H) [PMID 17145710]; QRICH2 (Y2H) [PMID 17145710]